# C1b-C2a:O2b-*:C2b-C2b; C2a-C2x:*-C1z:C2y-C2y; C2c-C1z:*-C2x:C1a+C1b+C2b-C1a+C1x+C2b
KEGG reaction class RC01494 (atom-type changes at the reaction centre, the different atoms and the matched atoms)

[Substrate-product pairs]
  Pimaradiene / Copalyl diphosphate
  ent-Copalyl diphosphate / (+)-Sandaracopimaradiene
  ent-Copalyl diphosphate / ent-Pimara-8(14),15-diene

[Reactions]
  Copalyl diphosphate <=> Pimaradiene + Diphosphate (R06299)
  ent-Copalyl diphosphate <=> (+)-Sandaracopimaradiene + Diphosphate (R09120)
  ent-Copalyl diphosphate <=> ent-Pimara-8(14),15-diene + Diphosphate (R09121)

[Pathways]
  Diterpenoid biosynthesis (rn00904)
  Biosynthesis of secondary metabolites (rn01110)

[Orthologs]
  ent-sandaracopimaradiene/labdatriene synthase [EC:4.2.3.29 4.2.3.99] (K14037)
  ent-pimara-8(14),15-diene synthase [EC:4.2.3.30] (K14038)
  pimaradiene synthase [EC:4.2.3.147] (K20515)
